MNXR180578: JM_Cre_650

Reaction: ATP (MNXM3) [side 1] + phenylalanine (MNXM741663) [side 2] = ADP (MNXM40333) [side 1] + phenylalanine (MNXM741663) [side 1]
Not balanced or not checked. Transport between compartments.
Compounds:
- ATP (MNXM3; chebi:30616), C10H12N5O13P3, charge -4, SMILES NC1=NC=NC2=C1N=CN2[C@@H]1O[C@H](COP(=O)([O-])OP(=O)([O-])OP(=O)([O-])[O-])[C@@H](O)[C@H]1O
- phenylalanine (MNXM741663; chebi:28044), C9H11NO2, charge 0, SMILES NC(CC1=CC=CC=C1)C(=O)O
- ADP (MNXM40333; chebi:456216), C10H12N5O10P2, charge -3, SMILES NC1=NC=NC2=C1N=CN2[C@@H]1O[C@H](COP(=O)([O-])OP(=O)([O-])[O-])[C@@H](O)[C@H]1O

The same reaction in each source database:
- ModelSEED rxn34129 (JM_Cre_650): ATP [inside] + Phenylalanine [outside] = ADP [inside] + Phenylalanine [inside]
